One subsystem of iYS1720, a genome-scale metabolic model of Salmonella pan-reactome: 13 reactions.

Boundary reactions, cytosol, leaves the system: 4-Hydroxy-benzyl alcohol; 5'-deoxyribose; 4-hydroxy-5-methyl-3(2H)-furanone; Oxamate.

Boundary reactions, periplasm, leaves the system: Periplasmic lipopolysaccharide group O:55 with a short O antigen polysaccharide; Periplasmic lipopolysaccharide group O:55 with a long O antigen polysaccharide; Periplasmic lipopolysaccharide group O:9 46 27 with a very long O antigen polysaccharide; Periplasmic lipopolysaccharide group O:55 with a very long O antigen polysaccharide; Periplasmic lipopolysaccharide group O:56 with a short O antigen polysaccharide; Periplasmic lipopolysaccharide group O:56 with a very long O antigen polysaccharide; Periplasmic lipopolysaccharide group O:56 with a long O antigen polysaccharide; Periplasmic lipopolysaccharide group O:9 46 27 with a long O antigen polysaccharide; Periplasmic lipopolysaccharide group O:9 46 27 with a short O antigen polysaccharide.

Subsystem: Intracellular demand